1-phosphatidylinositol 3-phosphate 5-kinase

Organism: Homo sapiens

Reactions catalysed
 => 1-Phosphatidyl-1D-myo-inositol 3-phosphate
PIP(18:1(15Z)/20:1(11Z)) => 
PIP(18:1(9Z)/16:0) + Adenosine triphosphate => PIP2(16:0/18:1(9Z)) + Adenosine diphosphate
1-phosphatidyl-1D-myo-inositol 4-phosphate + Adenosine triphosphate => 1-phosphatidyl-1D-myo-inositol 4,5-biphosphate + Adenosine diphosphate

Subunits
1-phosphatidylinositol-3-phosphate 5-kinase (PIKFYVE, UniProt Q9Y2I7), EC 2.7.1.150. The PI(3,5)P2 regulatory complex regulates both the synthesis and turnover of phosphatidylinositol-3,5-bisphosphate (PtdIns(3,5)P2). Catalyzes the phosphorylation of phosphatidylinositol-3-phosphate on the fifth hydroxyl of the myo- inositol ring, to form phosphatidylinositol-3,5-bisphosphate. Required for endocytic-vacuolar pathway and nuclear migration. Plays a role in the biogenesis of endosome carrier vesicles (ECV)/ multivesicular bodies (MVB) transport intermediates from early endosomes
Polyphosphoinositide phosphatase (FIG4, UniProt Q92562), EC 3.1.3.-
Protein VAC14 homolog (VAC14, UniProt Q08AM6)